EC 4.1.1.2: oxalate decarboxylase (BRENDA) (part 1 of 4)
Reaction: oxalate + H+ = formate + CO2
Class: Lyases > Carbon-carbon lyases > Carboxy-lyases
Synonyms: AnODC, AtuOXDC, Decarboxylase, oxalate, FvOXDC, More, ODC, ODC B, ODC C, ODC E, ODC F, oxalate carboxy-lyase, oxalate-decarboxylase, oxazyme, OXD, OXDC, OxDc-CLEC, OxdD, TOXDC, YoaN, YvrK
KEGG pathways: Glyoxylate and dicarboxylate metabolism
MetaCyc pathways: oxalate degradation V

Protein:
- Cavia porcellus, Aspergillus niger, Aspergillus phoenicis, Trametes versicolor, Flammulina velutipes, Bacillus subtilis, Bacillus subtilis 168, Thermotoga maritima, Mus musculus, Bacillus subtilis 168 / CU1065, Agrobacterium tumefaciens, Agrobacterium tumefaciens C58 / ATCC 33970, Trametes versicolor PRL572, Agaricus bisporus, Aspergillus sp., Dichomitus squalens, Flammulina sp., Flammulina sp. IJF 140502, Pandorea sp., Pandorea sp. OXJ-11a, Phanerodontia chrysosporium, Lactiplantibacillus plantarum, Lactiplantibacillus plantarum KSK-II, Sclerotinia sclerotiorum, Sclerotinia sclerotiorum 1980, Bacillus subtilis FNCC 0059 [Murthy 1981, Emiliani 1968, Labrou 1995, Dutton 1994, Mehta 1991, Reinhardt 2003, Tanner 2000, Chang 2004, Angerhofer 2007, Scarpellini 2008, Grujic 2009, Kolandaswamy 2009, MacLellan 2009, Shen 2008, MacLellan 2008, Cassland 2010, Zhu 2010, Cowley 2010, Tabares 2009, Maekelae 2010, Moral 2011, Wolfenden 2011, Lin 2011, Sasikumar 2013, Winestrand 2014]
- further papers [Karmakar 2013, da Silva 2011, Chakraborty 2013, Sasikumar 2014a, Kotb 2018, Sasikumar 2014b, Liang 2015, Koni 2017, Kumar 2016]
- 2 isoenzymes; Agaricus bisporus [Kathiara 2000]
- ATCC 24725, white rot fungus; no activity in Phanerochaete chrysosporium, no activity in Phanerochaete chrysosporium F1767 [Makela 2002]
- gene oxdC; Bacillus subtilis [Svedruzic 2007, Muthusamy 2006, Anbazhagan 2013]
- in fruits; no activity in Solanum lycopersicum [Chakraborty 2013]
- isolate KL82070; Trametes versicolor [Walz 2008]
- isolated from pH-adjusted bleaching filtrates collected from mills producing mechanical pulp or kraft pulp, enzymes ODCs B, C, E, and F under mill-like conditions from selected filtrates B (pH 7.9), F (pH 7.4), H (pH 7.8), and I (pH 7.6); uncultured fungus [Winestrand 2014]
- strain R/7, i.e. ATCC 44308, no activity in strain PRL 572, white rot fungus; Trametes versicolor [Makela 2002]
- virulent isolate B24 and hypovirulent isolate SS41; Sclerotinia sclerotiorum [Magro 1988]
- white rot fungus; Atheliachaete sanguinea, Atheliachaete sanguinea T51, Dichomitus squalens, Dichomitus squalens PO114, no activity in Ceriporiopsis subvermispora, no activity in Ceriporiopsis subvermispora CZ-3, no activity in Haploporus odorus strain T154, no activity in Nematoloma frowardii, no activity in Nematoloma frowardii b19, no activity in Phlebiopsis gigantea, no activity in Phlebiopsis gigantea T55, no activity in Radulodon erikssonii, no activity in Radulodon erikssonii T84, no activity in Trichaptum fusco-violaceum, no activity in Trichaptum fusco-violaceum T21, Trametes ochracea, Trametes ochracea T7 [Makela 2002]
- wild-type strains JH642, MB24 and AH2873 and several mutant strains; Bacillus subtilis [Costa 2004]
- oxdC (O34714); Bacillus subtilis, Bacillus subtilis 168 / CU1065, Bacillus subtilis 168, Bacillus subtilis 128 [Anand 2002, Just 2004, Moomaw 2009, Imaram 2011, Saylor 2012, Campomanes 2014, Twahir 2016, Zhu 2018, Lee 2014, Twahir 2015]
- oxdC (O34714) (gene oxdC); Bacillus subtilis, Bacillus subtilis 168 [Just 2007, Burrell 2007]
- oxdC (O34714), oxdD (O34767); Bacillus subtilis, Bacillus subtilis 168 [Tanner 2001]
- OXDC (Q870M8) (isolate IJF 140502, gene oxdC); Flammulina sp., Flammulina sp. IJF 140502 [Dias 2006]
- OXDC (Q9UVK4); Flammulina velutipes [Kesarwani 2000]

Reaction and mechanism:
- oxalate = formate + CO2 (catalytic mechanism); Bacillus subtilis [Anand 2002, Just 2004, Angerhofer 2007]
- oxalate = formate + CO2 (catalytic mechanism of oxalate decarboxylase compared to oxalate oxidase, EC 1.2.3.4); Bacillus subtilis [Burrell 2007]
- oxalate = formate + CO2 (catalytic mechanism, the N-terminal Mn-binding site can mediate catalysis involving the important residue Asp92); Bacillus subtilis [Svedruzic 2007]
- oxalate = formate + CO2 (detailed catalytic mechanism, kinetic mechanism); Bacillus subtilis [Reinhardt 2003]
- oxalate = formate + CO2 (mechanism); Bacillus subtilis [Tanner 2001]
- oxalate = formate + CO2 (minimal, two step kinetic mechanism for enzyme-catalyzed decarboxylation proton-coupled electron transfer and decarboxylation); Bacillus subtilis [Saylor 2012]
- oxalate = formate + CO2 (reaction proceeds with a single electron transfer); Aspergillus niger [Emiliani 1968]

Natural substrates and products:
- oxalate + H+ -> formate + CO2; Bacillus subtilis, Bacillus subtilis 168 / CU1065, Bacillus subtilis 168, Aspergillus niger, Agaricus bisporus, Trametes versicolor, Flammulina velutipes, Aspergillus sp., Phanerodontia chrysosporium, Dichomitus squalens, Flammulina sp., Pandorea sp., Pandorea sp. OXJ-11a, Flammulina sp. IJF 140502, uncultured fungus, Bacillus subtilis 128, Lactiplantibacillus plantarum, Lactiplantibacillus plantarum KSK-II, Sclerotinia sclerotiorum, Sclerotinia sclerotiorum 1980, Bacillus subtilis FNCC 0059 [Anand 2002, Reinhardt 2003, Muthusamy 2006, Maekelae 2010, Sasikumar 2013, Winestrand 2014, Campomanes 2014, Anbazhagan 2013, Karmakar 2013, da Silva 2011, Chakraborty 2013, Twahir 2016, Zhu 2018, Lee 2014, Sasikumar 2014a, Kotb 2018, Twahir 2015, Sasikumar 2014b, Liang 2015, Koni 2017, Kumar 2016]
- oxalate + H+ -> formate + CO2 (inducible enzyme, key role in regulating the level of oxalate concentrations inside the fungal cells and in the vicinity of the fungal hyphae); Trametes versicolor, Dichomitus squalens, Trametes ochracea, Atheliachaete sanguinea, Trametes ochracea T7, Atheliachaete sanguinea T51, Dichomitus squalens PO114 [Makela 2002]
- oxalate + H+ -> formate + CO2 (involved in the elevation of cytoplasmic pH); Bacillus subtilis, Bacillus subtilis 168 [Just 2004]
- oxalate + H+ -> formate + CO2 (oxalate-catabolizing enzyme); Flammulina velutipes [Kesarwani 2000]
- oxalate + H+ -> formate + CO2 (oxalate-degrading enzyme); Bacillus subtilis, Bacillus subtilis 168 [Tanner 2001]
- oxalate + H+ -> formate + CO2 (oxalate-degrading enzyme, may be involved in the elevation of cytoplasmic pH, because the reaction involves the net consumption of a proton); Bacillus subtilis, Bacillus subtilis 168 [Tanner 2001]
- oxalate + H+ -> formate + CO2 (oxalate-degrading enzyme, possibly involved in decarboxylative phosphorylation, YvrK could contribute to the raising of cytoplasmic pH when the organism encounters low values of pH in soil and rotting vegetation); Bacillus subtilis, Bacillus subtilis 168 [Tanner 2000]
- oxalate + H+ -> formate + CO2 (regulation of OxdD synthesis and assembly in the spore coat, transcription of oxdD gene is induced during sporulation as a monocistronic unit under the control of sigmaK and is negatively regulated by GerE); Bacillus subtilis [Costa 2004]
- oxalate + H+ => formate + CO2; Bacillus subtilis, Bacillus subtilis 168 [Chang 2004, Just 2007]
- Oxalate -> ? (induced by oxalate or succinate); Sclerotinia sclerotiorum [Magro 1988]
- Oxalate -> ? (induction by oxalate); Trametes versicolor, Flammulina velutipes [Dutton 1994, Mehta 1991]
- Oxalate -> Formate + CO2; Bacillus subtilis [Burrell 2007, Angerhofer 2007]
- Oxalate => Formate + CO2; Bacillus subtilis [Svedruzic 2007]

Substrates and products:
- enzyme catalyzes minor side reactions: oxalate oxidation to produce H2O2 and oxalate-dependent, H2O2-independent dye oxidations; Bacillus subtilis, Bacillus subtilis 168 [Tanner 2001]
- enzyme catalyzes minor side reactions: oxalate oxidation to produce H2O2 and oxalate-dependent, H2O2-independent dye oxidations, at less than 1% of the oxalate decarboxylation rate; Bacillus subtilis, Bacillus subtilis 168 [Tanner 2001]
- the enzyme also shows oxalate oxidase activity, catalytic cycle, overview; Bacillus subtilis, Bacillus subtilis 168 [Just 2007, Muthusamy 2006]
- oxalate + H+ -> CO2 + formate; Bacillus subtilis, Bacillus subtilis 168 / CU1065, Aspergillus niger, Trametes versicolor, Trametes versicolor PRL572 [MacLellan 2009, Cassland 2010, Zhu 2010, Moomaw 2009, Cowley 2010, Tabares 2009]
- oxalate + H+ -> formate + CO2; Trametes versicolor, Dichomitus squalens, Trametes ochracea, Atheliachaete sanguinea, Trametes ochracea T7, Atheliachaete sanguinea T51, Dichomitus squalens PO114, Bacillus subtilis, Thermotoga maritima, Mus musculus, Bacillus subtilis 168 / CU1065, Agrobacterium tumefaciens, Agrobacterium tumefaciens C58 / ATCC 33970 [Makela 2002, Costa 2004, Scarpellini 2008, Grujic 2009, Kolandaswamy 2009, Walz 2008, MacLellan 2009, Shen 2008, MacLellan 2008, Moral 2011, Imaram 2011, Wolfenden 2011, Lin 2011, Sasikumar 2013]
- oxalate + H+ -> formate + CO2 (OXDC acts exclusively on oxalate, Glu-333 of the second Mn-binding site serves as a proton donor in the production of formate, catalytic mechanism, enzyme structure); Bacillus subtilis, Bacillus subtilis 168 / CU1065 [Anand 2002]
- oxalate + H+ -> formate + CO2 (acts exclusively on oxalate); Bacillus subtilis, Bacillus subtilis 168 [Tanner 2000]
- oxalate + H+ -> formate + CO2 (catalytic cycle, overview, the enzyme converts oxalate to formate and carbon dioxide, via an enzyme-bound formyl radical catalytic intermediate, and uses dioxygen as a cofactor despite the reaction involving no net redox change, overview, a proton transfer event occurs during a rate-limiting step, hydron exchange in formate, semiempirical quantum mechanical calculation, overview); Bacillus subtilis [Muthusamy 2006]
- oxalate + H+ -> formate + CO2 (catalytic mechanism involves the requirement of an active site proton donor: Glu-162, catalytic cycle, enzyme structure, N-terminal domain is the catalytically active domain, dioxygen-dependent reaction involves no net redox change); Bacillus subtilis, Bacillus subtilis 168 [Just 2004]
- oxalate + H+ -> formate + CO2 (contains two potential active sites per subunit); Bacillus subtilis, Bacillus subtilis 168 [Tanner 2001]
- oxalate + H+ -> formate + CO2 (enzyme structure, YvrK possesses two potential active sites per subunit, but only one could be fully occupied by manganese, mechanism, catalytic cycle); Bacillus subtilis, Bacillus subtilis 168 [Tanner 2001]
- oxalate + H+ -> formate + CO2 (mechanism, multistep model in which a reversible, proton-coupled, electron transfer from bound oxalate to the Mn-enzyme gives an oxalate radical, which decarboxylates to yield a formate radical anion, subsequent reduction and protonation of this intermediate then gives formate, irreversible decarboxylation step, no net redox change between substrate and products, roles of Arg-270 and Glu-333 in catalysis); Bacillus subtilis, Bacillus subtilis 168 [Reinhardt 2003]
- oxalate + H+ -> formate + CO2 (specific for oxalate); Flammulina velutipes [Kesarwani 2000]
- oxalate + H+ => formate + CO2 (catalytic cycle involving radical formation with O2, overview, only Mn2+ binding site 1 is catalytically active, while Mn2+ binding site 2 is purely structural, overview); Bacillus subtilis, Bacillus subtilis 168 [Just 2007]
- Oxalate -> Formate + CO2; Sclerotinia sclerotiorum, Cavia porcellus, Aspergillus phoenicis, Trametes versicolor, Flammulina velutipes [Magro 1988, Murthy 1981, Labrou 1995, Dutton 1994, Mehta 1991]
- Oxalate -> Formate + CO2 (product: traces of H2O2 and oxidation products of aromatic amines and phenols are formed, these aromatic compounds are added with the purpose of stimulating and protecting the enzyme during its catalytic action); Aspergillus niger [Emiliani 1968]
- Oxalate => Formate + CO2 (the first two steps of the catalytic mechanism are reversible, the last step is irreversible); Bacillus subtilis [Svedruzic 2007]

Cofactors:
- no cofactor requirement; Flammulina velutipes [Kesarwani 2000]
- no requirement for any organic cofactor; Bacillus subtilis [Anand 2002]
- O2; Bacillus subtilis [Muthusamy 2006, Burrell 2007]
- O2 (O2 might participate as a reversible electron sink in two putative proton-coupled electron transfer steps and is not merely used to generate a protein-based radical or oxidized metal center); Bacillus subtilis [Saylor 2012]
- O2 (purified oxalate decarboxylase degrades more than 50% of oxalate when incubated with MnCl2 and sodium oxalate in atmospheric O2); Bacillus subtilis [Lee 2014]
- O2 (required); Bacillus subtilis [Karmakar 2013]
- O2 (required for catalysis); Bacillus subtilis, Aspergillus niger, Agaricus bisporus, Trametes versicolor, Flammulina velutipes, Aspergillus sp., Phanerodontia chrysosporium, Dichomitus squalens, Flammulina sp., Pandorea sp. [Maekelae 2010]
- O2 (requirement, both Mn2+ and O2 are cofactors acting together as a two-electron sink during catalysis); Bacillus subtilis [Tanner 2001]
- O2 (utilizes dioxygen as cofactor); Bacillus subtilis [Just 2004]

Metals and ions:
- enzyme contains an additional unidentified metal binding site on the enzyme surface, modeled as Mg2+; Bacillus subtilis [Anand 2002]
- not: Fe2+, Cu2+, Ni2+, Co2+, Mg2+, Zn2+; Bacillus subtilis [Tanner 2001]
- presence of a metal ion, role of a transition metal in catalysis; Bacillus subtilis [Tanner 2000]
- Mn2+; Bacillus subtilis [Muthusamy 2006, Lee 2014]
- Mn2+ (His-tagged recombinant enzyme contains 1.2 Mn2+ per subunit, non-His-tagged recombinant enzyme contains 2.0 Mn2+ per subunit); Bacillus subtilis [Tabares 2009]
- Mn2+ (Mn2+ binding to the enzyme is not easy to release); Bacillus subtilis [Lin 2011]
- Mn2+ (Mn2+-dependent); Bacillus subtilis [Costa 2004]
- Mn2+ (contains 2 Mn2+ per subunit, role in catalysis, mechanism, 2 Mn-binding sites, the N-terminal Mn-binding site 1 is catalytically active); Bacillus subtilis [Just 2004]
- Mn2+ (contains Mn2+ in its resting state and two Mn-binding sites, may be only the C-terminal binding site is catalytically active, the N-terminal site not, manganese in the active site can abstract an electron from bound substrate); Bacillus subtilis [Reinhardt 2003]
- Mn2+ (contains manganese); Bacillus subtilis [Wolfenden 2011]
- Mn2+ (dependent on); Bacillus subtilis, Thermotoga maritima [Scarpellini 2008, Zhu 2018]
- Mn2+ (dependent on, two Mn(II) centers located in the N- and C-terminal cupin domains of the enzyme, hydrogen bonding interaction between the side chains of a conserved Tryp132 and Glu101 coordinating Mn(II) in the N-terminal domain. Computational analysis of electronic properties of protein-bound Mn(II) ions using X-ray crystal protein structure with PDB ID 1UW8, quantum mechanical/molecular mechanical optimization and modeling, density functional theory and density functional theory/molecular mechanical calculations. Experimental and calculated fine structure parameters of wild-type and W132F mutant enzymes, overview); Bacillus subtilis [Campomanes 2014]
- Mn2+ (metalloenzyme, Mn2+-dependent, each cupin domain contains one Mn-binding site that is buried deeply inside the beta-barrel, 2 binding sites within a monomer, mode of binding, mechanism); Bacillus subtilis [Anand 2002]
- Mn2+ (required); Bacillus subtilis, Flammulina velutipes [Chang 2004, Anbazhagan 2013, Kumar 2016]
- Mn2+ (required for catalysis); Bacillus subtilis, Aspergillus niger, Agaricus bisporus, Trametes versicolor, Flammulina velutipes, Aspergillus sp., Phanerodontia chrysosporium, Dichomitus squalens, Flammulina sp., Pandorea sp. [Maekelae 2010]
- Mn2+ (required, each subunit contains two similar, but distinct, manganese sites 1 and 2, only site 1 is catalytically active, and site 2 is purely structural, manganese content of mutant enzymes, overview); Bacillus subtilis [Just 2007]
- Mn2+ (required, the conformational properties of an active-site loop segment, defined by residues Ser161-Glu162-Asn163-Ser164, are important for modulating the intrinsic reactivity of Mn(II) in the active site); Bacillus subtilis [Saylor 2012]
- Mn2+ (specific requirement); Bacillus subtilis [Tanner 2001]
- Mn2+ (specific requirement for the correct folding and activity, contains between 0.86 and 1.14 atoms of manganese per subunit, predominantly in the Mn2+ oxidation state, both Mn2+ and O2 are cofactors acting together as a two-electron sink during catalysis); Bacillus subtilis [Tanner 2001]
- Mn2+ (the enzyme has two domains, each containing a Mn(II) ion coordinated with three histidine residues, binding structure in domain I, overview); Bacillus subtilis [Karmakar 2013]
- Mn2+ (the enzyme is composed of two cupin domains, each of which contains Mn(II) coordinated by four conserved residues Arg92, Arg270, Glu162, and Glu333, the N-terminal Mn-binding site can mediate catalysis); Bacillus subtilis [Svedruzic 2007]
- Mn2+ (the enzyme is composed of two cupin domains, each of which contains a Mn2+ ion coordinated by four identical conserved residues, multifrequency EPR studies on the Mn2+ centers of oxalate decarboxylase, overview); Bacillus subtilis [Angerhofer 2007]
- Mn2+ (the enzyme is composed of two cupin domains, each of which contains a Mn2+ ion, OxDC activity is linearly correlated with manganese content, untagged enzyme samples exhibit a metal content of 1.8 Mn2+ per monomer); Bacillus subtilis [Moomaw 2009]
- Mn2+ (the enzyme possesses two Mn(II) centers); Bacillus subtilis [Moral 2011]
- Mn2+ (the wild type enzyme contains 1.4 Mn2+ ions per monomer); Bacillus subtilis [Imaram 2011]
- Mn2+ (two manganese binding sites, Glu162 on a flexible lid is the site 1 general acid, Mn2+ content of mutant enzymes, overview); Bacillus subtilis [Burrell 2007]
- Mn2+ required; Bacillus subtilis [Sasikumar 2013]
- Mn3+ (required for activity. Up to 16% of the electron paramagnetic resonance-visible manganese is in the +3 oxidation state at low pH in the presence of succinate buffer); Bacillus subtilis [Twahir 2016]
- O2 (required for catalysis); Bacillus subtilis [Just 2007]

References:
[Magro 1988] Magro, P.; Marciano, P.; Di Lenna, P. Enzymatic oxalate decarboxylase isolates of Sclerotinia sclerotium (1988), FEMS Microbiol. Lett., 49, 49-52.
[Murthy 1981] Murthy, M.S.R.; Talwar, H.S.; Nath, R.; Thind, S.K. Oxalate decarboxylase from guinea pig liver (1981), IRCS Med. Sci. Libr. Compend., 9, 683-684.
[Emiliani 1968] Emiliani, E.; Riera, B. Enzymatic oxalate dcarboxylase in Aspergillus niger. II. Hydrogen peroxide formation and other characteristics of the oxalate decarboxylase (1968), Biochim. Biophys. Acta, 167, 414-421.
[Labrou 1995] Labrou, N.E.; Clonis, Y.D. Biomimetic dye-ligands for oxalate-recognizing enzymes. Studies with oxalate oxidase and oxalate decarboxylase (1995), J. Biotechnol., 40, 59-70.
[Dutton 1994] Dutton, M.V.; Kathiara, M.; Gallagher, I.M.; Evans, C.S. Purification and characterization of oxalate decarboxylase from Coriolus versicolor (1994), FEMS Microbiol. Lett., 116, 321-326.
[Mehta 1991] Mehta, A.; Datta, A. Oxalate decarboxylase from Collybia velutipes. Purification, characterization, and cDNA cloning (1991), J. Biol. Chem., 266, 23548-23553.
[Anand 2002] Anand, R.; Dorrestein, P.C.; Kinsland, C.; Begley, T.P.; Ealick, S.E. Structure of oxalate decarboxylase from Bacillus subtilis at 1.75 A resolution (2002), Biochemistry, 41, 7659-7669.
[Makela 2002] Makela, M.; Galkin, S.; Hatakka, A.; Lundell, T. Production of organic acids and oxalate decarboxylase in lignin-degrading white rot fungi (2002), Enzyme Microb. Technol., 30, 542-549.
[Reinhardt 2003] Reinhardt, L.A.; Svedruzic, D.; Chang, C.H.; Cleland, W.W.; Richards, N.G.J. Heavy atom isotope effects on the reaction catalyzed by the oxalate decarboxylase from Bacillus subtilis (2003), J. Am. Chem. Soc., 125, 1244-1252.
[Tanner 2000] Tanner, A.; Bornemann, S. Bacillus subtilis YvrK is an acid-induced oxalate decarboxylase (2000), J. Bacteriol., 182, 5271-5273.
[Costa 2004] Costa, T.; Steil, L.; Martins, L.O.; Volker, U.; Henriques, A.O. Assembly of an oxalate decarboxylase produced under sigmaK control into the Bacillus subtilis spore coat (2004), J. Bacteriol., 186, 1462-1474.
[Kesarwani 2000] Kesarwani, M.; Azam, M.; Natarajan, K.; Mehta, A.; Datta, A. Oxalate decarboxylase from Collybia velutipes. Molecular cloning and its overexpression to confer resistance to fungal infection in transgenic tobacco and tomato (2000), J. Biol. Chem., 275, 7230-7238.
[Tanner 2001] Tanner, A.; Bowater, L.; Fairhurst, S.A.; Bornemann, S. Oxalate decarboxylase requires manganese and dioxygen for activity. Overexpression and characterization of Bacillus subtilis YvrK and YoaN (2001), J. Biol. Chem., 276, 43627-43634.
[Just 2004] Just, V.J.; Stevenson, C.E.M.; Bowater, L.; Tanner, A.; Lawson, D.M.; Bornemann, S. A closed conformation of Bacillus subtilis oxalate decarboxylase OxdC provides evidence for the true identity of the active site (2004), J. Biol. Chem., 279, 19867-19874.
[Kathiara 2000] Kathiara, M.; Wood, D.A.; Evans, C.S. Detection and partial characterization of oxalate decarboxylase from Agaricus bisporus (2000), Mycol. Res., 104, 345-350.
[Chang 2004] Chang, C.H.; Svedruzic, D.; Ozarowski, A.; Walker, L.; Yeagle, G.; Britt, R.D.; Angerhofer, A.; Richards, N.G. EPR spectroscopic characterization of the manganese center and a free radical in the oxalate decarboxylase reaction: identification of a tyrosyl radical during turnover (2004), J. Biol. Chem., 279, 52840-52849.
[Svedruzic 2007] Svedruzic, D.; Liu, Y.; Reinhardt, L.A.; Wroclawska, E.; Cleland, W.W.; Richards, N.G. Investigating the roles of putative active site residues in the oxalate decarboxylase from Bacillus subtilis (2007), Arch. Biochem. Biophys., 464, 36-47.
[Just 2007] Just, V.J.; Burrell, M.R.; Bowater, L.; McRobbie, I.; Stevenson, C.E.; Lawson, D.M.; Bornemann, S. The identity of the active site of oxalate decarboxylase and the importance of the stability of active-site lid conformations (2007), Biochem. J., 407, 397-406.
[Muthusamy 2006] Muthusamy, M.; Burrell, M.R.; Thorneley, R.N.; Bornemann, S. Real-time monitoring of the oxalate decarboxylase reaction and probing hydron exchange in the product, formate, using fourier transform infrared spectroscopy (2006), Biochemistry, 45, 10667-10673.
[Burrell 2007] Burrell, M.R.; Just, V.J.; Bowater, L.; Fairhurst, S.A.; Requena, L.; Lawson, D.M.; Bornemann, S. Oxalate decarboxylase and oxalate oxidase activities can be interchanged with a specificity switch of up to 282,000 by mutating an active site lid (2007), Biochemistry, 46, 12327-12336.
[Angerhofer 2007] Angerhofer, A.; Moomaw, E.W.; Garcia-Rubio, I.; Ozarowski, A.; Krzystek, J.; Weber, R.T.; Richards, N.G. Multifrequency EPR studies on the Mn(II) centers of oxalate decarboxylase (2007), J. Phys. Chem. B, 111, 5043-5046.
[Dias 2006] Dias, B.B.; Cunha, W.G.; Morais, L.S.; Vianna, G.R.; Rech, E.L.; de Capdeville, G.; Aragao, F.J. Expression of an oxalate decarboxylase gene from Flammulina sp. in transgenic lettuce (Lactuca sativa) plants and resistance to Sclerotinia sclerotiorum (2006), Plant Pathol., 55, 187-193.
[Scarpellini 2008] Scarpellini, M.; Gaetjens, J.; Martin, O.J.; Kampf, J.W.; Sherman, S.E.; Pecoraro, V.L. Modeling the resting state of oxalate oxidase and oxalate decarboxylase enzymes (2008), Inorg. Chem., 47, 3584-3593.
[Grujic 2009] Grujic, D.; Salido, E.C.; Shenoy, B.C.; Langman, C.B.; McGrath, M.E.; Patel, R.J.; Rashid, A.; Mandapati, S.; Jung, C.W.; Margolin, A.L. Hyperoxaluria is reduced and nephrocalcinosis prevented with an oxalate-degrading enzyme in mice with hyperoxaluria (2009), Am. J. Nephrol., 29, 86-93.
[Kolandaswamy 2009] Kolandaswamy, A.; George, L.; Sadasivam, S. Heterologous expression of oxalate decarboxylase in Lactobacillus plantarum NC8 (2009), Curr. Microbiol., 58, 117-121.
[Walz 2008] Walz, A.; Zingen-Sell, I.; Theisen, S.; Kortekamp, A. Reactive oxygen intermediates and oxalic acid in the pathogenesis of the necrotrophic fungus Sclerotinia sclerotiorum (2008), Eur. J. Plant Pathol., 120, 317-330.
[MacLellan 2009] MacLellan, S.R.; Helmann, J.D.; Antelmann, H. The YvrI alternative sigma factor is essential for acid stress induction of oxalate decarboxylase in Bacillus subtilis (2009), J. Bacteriol., 191, 931-939.
[Shen 2008] Shen, Y.H.; Liu, R.J.; Wang, H.Q. Oxalate decarboxylase from Agrobacterium tumefaciens C58 is translocated by a twin arginine translocation system (2008), J. Microbiol. Biotechnol., 18, 1245-1251.
[MacLellan 2008] MacLellan, S.R.; Wecke, T.; Helmann, J.D. A previously unidentified sigma factor and two accessory proteins regulate oxalate decarboxylase expression in Bacillus subtilis (2008), Mol. Microbiol., 69, 954-967.
[Cassland 2010] Cassland, P.; Sjoede, A.; Winestrand, S.; Joensson, L.J.; Nilvebrant, N.O. Evaluation of oxalate decarboxylase and oxalate oxidase for industrial applications (2010), Appl. Biochem. Biotechnol., 161, 255-263.
[Zhu 2010] Zhu, C.X.; Hong, F. Induction of an oxalate decarboxylase in the filamentous fungus Trametes versicolor by addition of inorganic acids (2010), Appl. Biochem. Biotechnol., 160, 655-664.
[Moomaw 2009] Moomaw, E.W.; Angerhofer, A.; Moussatche, P.; Ozarowski, A.; Garcia-Rubio, I.; Richards, N.G. Metal dependence of oxalate decarboxylase activity (2009), Biochemistry, 48, 6116-6125.
[Cowley 2010] Cowley, A.B.; Poage, D.W.; Dean, R.R.; Meschter, C.L.; Ghoddusi, M.; Li, Q.S.; Sidhu, H. 14-day repeat-dose oral toxicity evaluation of oxazyme in rats and dogs (2010), Int. J. Toxicol., 29, 20-31.
[Tabares 2009] Tabares, L.C.; Gaetjens, J.; Hureau, C.; Burrell, M.R.; Bowater, L.; Pecoraro, V.L.; Bornemann, S.; Un, S. pH-Dependent structures of the manganese binding sites in oxalate decarboxylase as revealed by high-field electron paramagnetic resonance (2009), J. Phys. Chem. B, 113, 9016-9025.
[Maekelae 2010] Maekelae, M.R.; Hilden, K.; Lundell, T.K. Oxalate decarboxylase: biotechnological update and prevalence of the enzyme in filamentous fungi (2010), Appl. Microbiol. Biotechnol., 87, 801-814.
[Moral 2011] Moral, M.E.; Tu, C.; Imaram, W.; Angerhofer, A.; Silverman, D.N.; Richards, N.G. Nitric oxide reversibly inhibits Bacillus subtilis oxalate decarboxylase (2011), Chem. Commun. (Camb. ), 47, 3111-3113.
[Imaram 2011] Imaram, W.; Saylor, B.T.; Centonze, C.P.; Richards, N.G.; Angerhofer, A. EPR spin trapping of an oxalate-derived free radical in the oxalate decarboxylase reaction (2011), Free Radic. Biol. Med., 50, 1009-1015.
[Wolfenden 2011] Wolfenden, R.; Lewis, C.A.; Yuan, Y. Kinetic challenges facing oxalate, malonate, acetoacetate, and oxaloacetate decarboxylases (2011), J. Am. Chem. Soc., 133, 5683-5685.
[Lin 2011] Lin, R.; Wu, R.; Huang, X.; Xie, T. Immobilization of oxalate decarboxylase to Eupergit and properties of the immobilized enzyme (2011), Prep. Biochem. Biotechnol., 41, 154-165.
[Saylor 2012] Saylor, B.T.; Reinhardt, L.A.; Lu, Z.; Shukla, M.S.; Nguyen, L.; Cleland, W.W.; Angerhofer, A.; Allen, K.N.; Richards, N.G. A structural element that facilitates proton-coupled electron transfer in oxalate decarboxylase (2012), Biochemistry, 51, 2911-2920.
[Sasikumar 2013] Sasikumar, P.; Gomathi, S.; Anbazhagan, K.; Selvam, G.S. Secretion of biologically active heterologous oxalate decarboxylase (OxdC) in Lactobacillus plantarum WCFS1 using homologous signal peptides (2013), BioMed Res. Int., 2013, 280432.
[Winestrand 2014] Winestrand, S.; Sjoede, A.; Cassland, P.; Hilden, L.; Nilvebrant, N.; Joensson, L. Evaluation of oxalate decarboxylases in industrial bleaching filtrates and in pulp-mill experiments (2014), Ind. Biotechnol., 10, 126-129.
[Campomanes 2014] Campomanes, P.; Kellett, W.F.; Easthon, L.M.; Ozarowski, A.; Allen, K.N.; Angerhofer, A.; Rothlisberger, U.; Richards, N.G. Assigning the EPR fine structure parameters of the Mn(II) centers in Bacillus subtilis oxalate decarboxylase by site-directed mutagenesis and DFT/MM calculations (2014), J. Am. Chem. Soc., 136, 2313-2323.
[Anbazhagan 2013] Anbazhagan, K.; Sasikumar, P.; Gomathi, S.; Priya, H.P.; Selvam, G.S. In vitro degradation of oxalate by recombinant Lactobacillus plantarum expressing heterologous oxalate decarboxylase (2013), J. Appl. Microbiol., 115, 880-887.
[Karmakar 2013] Karmakar, T.; Periyasamy, G.; Balasubramanian, S. CO2 migration pathways in oxalate decarboxylase and clues about its active site (2013), J. Phys. Chem. B, 117, 12451-12460.
[da Silva 2011] da Silva, L.F.; Dias, C.V.; Cidade, L.C.; Mendes, J.S.; Pirovani, C.P.; Alvim, F.C.; Pereira, G.A.; Aragao, F.J.; Cascardo, J.C.; Costa, M.G. Expression of an oxalate decarboxylase impairs the necrotic effect induced by Nep1-like protein (NLP) of Moniliophthora perniciosa in transgenic tobacco (2011), Mol. Plant Microbe Interact., 24, 839-848.
[Chakraborty 2013] Chakraborty, N.; Ghosh, R.; Ghosh, S.; Narula, K.; Tayal, R.; Datta, A.; Chakraborty, S. Reduction of oxalate levels in tomato fruit and consequent metabolic remodeling following overexpression of a fungal oxalate decarboxylase (2013), Plant Physiol., 162, 364-378.
[Twahir 2016] Twahir, U.T.; Ozarowski, A.; Angerhofer, A. Redox cycling, pH dependence, and ligand effects of Mn(III) in oxalate decarboxylase from Bacillus subtilis (2016), Biochemistry, 55, 6505-6516 .
[Zhu 2018] Zhu, W.; Reinhardt, L.A.; Richards, N.G.J. Second-shell hydrogen bond impacts transition-state structure in Bacillus subtilis oxalate decarboxylase (2018), Biochemistry, 57, 3425-3432 .
[Lee 2014] Lee, E.; Jeong, B.C.; Park, Y.H.; Kim, H.H. Expression of the gene encoding oxalate decarboxylase from Bacillus subtilis and characterization of the recombinant enzyme (2014), BMC Res. Notes, 7, 598 .
[Sasikumar 2014a] Sasikumar, P.; Gomathi, S.; Anbazhagan, K.; Baby, A.E.; Sangeetha, J.; Selvam, G.S. Genetically engineered Lactobacillus plantarum WCFS1 constitutively secreting heterologous oxalate decarboxylase and degrading oxalate under in vitro (2014), Curr. Microbiol., 69, 708-715 .
[Kotb 2018] Kotb, E. Production, purification and partial characterization for an oxalate decarboxylase (OxDcase) from the probiote Lactobacillus plantarum KSK-II (2018), Curr. Sci., 114, 835-844 .
[Twahir 2015] Twahir, U.T.; Stedwell, C.N.; Lee, C.T.; Richards, N.G.; Polfer, N.C.; Angerhofer, A. Observation of superoxide production during catalysis of Bacillus subtilis oxalate decarboxylase at pH 4 (2015), Free Radic. Biol. Med., 80, 59-66 .
[Sasikumar 2014b] Sasikumar, P.; Gomathi, S.; Anbazhagan, K.; Abhishek, A.; Paul, E.; Vasudevan, V.; Sasikumar, S.; Selvam, G.S. Recombinant Lactobacillus plantarum expressing and secreting heterologous oxalate decarboxylase prevents renal calcium oxalate stone deposition in experimental rats (2014), J. Biomed. Sci., 21, 86 .
[Liang 2015] Liang, X.; Moomaw, E.W.; Rollins, J.A. Fungal oxalate decarboxylase activity contributes to Sclerotinia sclerotiorum early infection by affecting both compound appressoria development and function (2015), Mol. Plant Pathol., 16, 825-836 .
[Koni 2017] Koni, T.; Rusma, R.; Hanim, C.; Zupriza, Z. Effect of pH and temperature on Bacillus subtilis FNCC 0059 oxalate decarboxylase activity (2017), Pak. J. Biol. Sci., 20, 436-441 .
[Kumar 2016] Kumar, V.; Chattopadhyay, A.; Ghosh, S.; Irfan, M.; Chakraborty, N.; Chakraborty, S.; Datta, A. Improving nutritional quality and fungal tolerance in soya bean and grass pea by expressing an oxalate decarboxylase (2016), Plant Biotechnol. J., 14, 1394-1405 .